Organism: Staphylococcus aureus (strain NCTC 8325 / PS 47)

Member: Glycerol-3-phosphate dehydrogenase [NAD(P)+], gene gpsA (SAOUHSC_01491), UniProt Q2FYG1, EC 1.1.1.94
  dihydroxyacetone phosphate + NADH + H(+) => sn-glycerol 3-phosphate + NAD(+) [RHEA:11092]
  dihydroxyacetone phosphate + NADPH + H(+) => sn-glycerol 3-phosphate + NADP(+) [RHEA:11096]
  Location: Cytoplasm
  Evidence for the pathway: by sequence model
Member: Heptaprenylglyceryl phosphate synthase, gene pcrB (SAOUHSC_02124), UniProt Q53726, EC 2.5.1.n9
  sn-glycerol 1-phosphate + all-trans-heptaprenyl diphosphate = 3-heptaprenyl-sn-glycero-1-phosphate + diphosphate [RHEA:33495] PMID:21761520, PMID:24684232
  Cofactors: Mg(2+)
  Evidence for the pathway: by sequence model

Pathway: glycerophospholipid metabolism (membrane lipid metabolism) in Staphylococcus aureus (strain NCTC 8325 / PS 47).
